# HIC1 (HIC ZBTB transcriptional repressor 1)

Organism: Homo sapiens
Source: PhosphoSitePlus regulatory sites

Modified sites with a known effect (3):
- K333 sumoylation: SLLYRWMkHEPGLGS | function: molecular association, regulation | process: DNA repair, induced; transcription, inhibited | protein binding: RBBP4 (induced); MTA1 (induced) | PMID 17283066; 20547755; 23417673
- K333 acetylation: SLLYRWMkHEPGLGS | function: molecular association, regulation | process: transcription, induced; transcription, inhibited | protein binding: TAT (disrupted); MTA1 (disrupted) | note: impaired-expression of the HIV-1 | PMID 17283066; 20547755; 27725726
- S713 phosphorylation: DKAAEVLsQGAHLAA | process: DNA repair, induced | PMID 33756345

Protein type: C2H2-type zinc finger protein; Transcription factor; Tumor suppressor
UniProt: Q14526
